Regulator: ZNT3-ZNT10 proton-coupled zinc antiporter complex
Type: complex
Organism: Homo sapiens
Identifier: SIGNOR-C691
Members: SLC30A10, SLC30A3

Targets:
ZNT3-ZNT10 proton-coupled zinc antiporter complex (complex) up-regulates the quantity of zinc(2+) (chemical) by relocalization (indirect). PMID 29048339